Candidate Homo sapiens genes, from OCR of the figure and alias matching: ENO1, SDHA, SDHD, SDHC, SDHB

Caption: Glycolysis superpathway gene expression profiles. Expression data for E. coli O157:H7 (Sakai) in response to different plant extracts was overlaid onto the metabolic pathway in EcoCyc () to generate a color scale of expression from orange for induction to blue for repression and white for no change < ± twofold. Expression is provided for relevant genes in the pathways that were changed in at least one of the four plant conditions. Gene names are in italics and placed adjacent or close to their relevant substrates. The data for all four conditions are arranged in a grid, ordered as indicated in the Key: LL, leaf lysates and RE, root exudates for spinach; Spin_PS, spinach CWPSs; Lett_PS, lettuce CWPSs.
Paper: Whole-Transcriptome Analysis of Verocytotoxigenic Escherichia coli O157:H7 (Sakai) Suggests Plant-Species-Specific Metabolic Responses on Exposure to Spinach and Lettuce Extracts. Louise Crozier, et al. Front Microbiol. 2016;7:1088. PMC4940412, F4
Pathway figure: Glycolysis superpathway gene expression profiles
